SF3A1: innate immunity interactions
Curated in InnateDB. Organism: Homo sapiens.

- SF3A1 interacts with Stat3 (physical association). pull down, epithelial cell, embryonic kidney cell line, PMID 24013128
- SUZ12 interacts with SF3A1 (physical association). anti bait coimmunoprecipitation, epithelial cell, prostate gland, PMID 24457600; affinity chromatography technology, PMID 24457600
- ZMAT3 interacts with SF3A1 (physical association). anti tag coimmunoprecipitation, epithelial cell, embryonic kidney cell line, PMID 26186194
- ZRSR2 interacts with SF3A1 (physical association). anti tag coimmunoprecipitation, epithelial cell, embryonic kidney cell line, PMID 26186194